Compound: beta-Ionone
KEGG compound C12287
Also called: trans-beta-Ionone

Properties
Formula: C13H20O
Exact mass: 192.1514
Mol weight: 192.30

Reactions
9-cis-beta-Carotene + Oxygen <=> 9-cis-10'-Apo-beta-carotenal + beta-Ionone (R10557, EC 1.13.11.68)
beta-Carotene + Oxygen <=> all-trans-10'-Apo-beta-carotenal + beta-Ionone (R10559, EC 1.13.11.71)

Classification
Phytochemical compounds > Terpenoids > Carotenoids and apocarotenoids > Apocarotenoids

Comment
See alpha-Ionone

Cross-references
CAS: 79-77-6
PubChem: 14431
ChEBI: 32325
KNApSAcK: C00029816
PDB-CCD: ID3[PDBj]
J-GLOBAL: J4.392C
